regulatory protein SWI4
KEGG ortholog K06649
Symbol: SWI4

Pathways:
* MAPK signaling pathway - yeast (map04011)
* Cell cycle - yeast (map04111)
* Meiosis - yeast (map04113)

Functional classification:
* KEGG Orthology (KO) > Brite Hierarchies > Protein families: genetic information processing > Transcription factors
* Transcription factors > Eukaryotic type > Basic leucine zipper (bZIP) > ZIP only

Genes in model organisms:
* Saccharomyces cerevisiae (budding yeast): SWI4

References:
* Bean JM et al. High functional overlap between MluI cell-cycle box binding factor and Swi4/6 cell-cycle box binding factor in the G1/S transcriptional program in Saccharomyces cerevisiae. Genetics 171:49-61 (2005) doi:10.1534/genetics.105.044560
* Koch C et al. A role for the transcription factors Mbp1 and Swi4 in progression from G1 to S phase. Science 261:1551-7 (1993) PMID:8372350
